Regulon: HrcA regulon
Species: Chlorobium limicola DSM 245
Database: RegPrecise 3
Biological process: Heat shock response
Effector: Heat shock
Regulator family: HrcA
Regulator locus tag: Clim_1693
Regulog: HrcA - Chlorobiales
Regulator type: Transcription factor
Regulation mode: repressor
Size: 2 genes in 1 operons
Method: comparative genomics reconstruction; positions are relative to the first gene's start codon

Regulated operons:
Operon groS-groL
  Site: TTAGCACTCTTGTCCATTGAGTGCTAA at -96 (score 7.2)
  groS (Clim_0497): Heat shock protein 60 family co-chaperone GroES
  groL (Clim_0498): Heat shock protein 60 family chaperone GroEL
